ent-kaur-15-en-19-al-17-oate (cpd23927) in ModelSEED biochemistry

formula C20H27O3, charge -1, mass 316.0; SMILES C[C@@]12CCC[C@@](C)(C=O)C1CC[C@]13C=C(C(=O)[O-])[C@H](CCC12)C3; InChIKey MNWRXDQYFZSZMN-XDWXLIMRSA-M

Synonyms: ent-kaur-15-en-19-al-17-oic acid; kauralexin B3

MetaCyc CPD-13544

Formed in:
- NADPH + O2 + ent-kaur-15-en-17-oate => H2O + NADP + H+ + ent-kaur-15-en-19-al-17-oate (rxn23035, EC 1.14.13.-)
- O2 + ent-kaur-15-en-17-oate => H2O + ent-kaur-15-en-19-al-17-oate (rxn46216)
Consumed in:
- NADPH + O2 + ent-kaur-15-en-19-al-17-oate => H2O + NADP + ent-kaur-15-en-17,19-dioate (rxn23036, EC 1.14.13.-)